EC 2.7.11.35: CRIK-subfamily protein kinase

Reaction catalysed:
- L-seryl-[protein] + ATP = O-phospho-L-seryl-[protein] + ADP + H(+)
- L-threonyl-[protein] + ATP = O-phospho-L-threonyl-[protein] + ADP + H(+)
Other names: Citron Rho-Interacting Kinase; CRIK; Sticky/Citron Kinase
Comments:
- Requires Mg(2+).
- Peptide array data show a preference for phosphorylation of Thr over Ser and a preference for basic residues in the -5 to -1 positions.
- CRIK is an animal-specific protein kinase that phosphorylates myosin light chain (cf. EC 2.7.11.18) and is involved in cytokinesis in both mammals and Drosophila.
- Human CRIK phosphorylates myosin light chain, MYL9/MRLC1 on T19/S20 and GLI2 on S14.
- Drosophila CRIK (sticky) interacts with the kinesins Nebbish and Pavarotti, and human CRIK interacts with their orthologs, KIF14 and KIF23/MKLP1 to promote midbody formation during cytokinesis.
- In Drosophila, CRIK/Sticky catalytic activity was required for this function.
- Human CRIK is mostly highly expressed in brain, and mutations that alter splicing or kinase activity lead to microcephaly, as do knockouts in mouse and rat, and mutations in its interacting partner, the kinesin KIF14.
Class: Transferases (EC 2.-.-.-) > Transferring phosphorus-containing groups (EC 2.7.-.-) > Protein-serine/threonine kinases (EC 2.7.11.-)
Rhea reactions: L-seryl-[protein] + ATP = O-phospho-L-seryl-[protein] + ADP + H(+) (RHEA:17989); L-threonyl-[protein] + ATP = O-phospho-L-threonyl-[protein] + ADP + H(+) (RHEA:46608)
